Organism: Clostridium bolteae ATCC BAA-613
Source: RegPrecise 3
Regulator type: RNA regulatory element
Size: 2 genes in 2 operons
Method: comparative genomics reconstruction; positions are relative to the first gene's start codon

Regulated operons:
- tyrS. Element: AAAGAATGCCATGAA... at -284 (score 117.8). Genes: tyrS (CLOBOL_06297): Tyrosyl-tRNA synthetase (EC 6.1.1.1) ## cluster 1.
- tyrS. Element: TGAATTGGCTATGAC... at -448 (score 70.2). Genes: tyrS (CLOBOL_03268): Tyrosyl-tRNA synthetase (EC 6.1.1.1) ## cluster 1.

Regulon: T-box(Tyr) regulon
Biological process: Amino acid metabolism
Effector: Tyr-tRNA
Regulator family: RF00230
Regulog: T-box(Tyr) - Clostridiaceae
